Organism: Methanococcus maripaludis (strain C6 / ATCC BAA-1332)

Sub-pathway: dUMP from dCTP
Step 1 of 1: dCTP deaminase, dUMP-forming, gene dcd (MmarC6_1247), UniProt A9A9N7, EC 3.5.4.30
  dCTP + 2 H2O = dUMP + NH4(+) + diphosphate [RHEA:19205]
  Evidence for the pathway: by sequence model

Pathway: dUMP biosynthesis (pyrimidine metabolism) in Methanococcus maripaludis (strain C6 / ATCC BAA-1332).
